Kinetic measurements of one enzymatic reaction
Cavia porcellus: glucose-6-phosphatase (EC 3.1.3.9), Q8K3T9. Source: The metabolism of glucose 6-phosphate in developing mammalian tissues (PMID 4284638).
  - forward direction; tissue fetal liver; pH 6.4, 30 °C; Km(D-Glucose 6-phosphate) 0.0041 M, Kd(D-Glucose 6-phosphate) 0.0021 M, concentration(D-Glucose) 0 to 0.12 M, Ki(D-Glucose) 0.096 M, concentration(D-Glucose 6-phosphate) 0.0015 to 0.02 M
  - forward direction; tissue liver; pH 6.4, 30 °C; Km(D-Glucose 6-phosphate) 0.0049 M, Kd(D-Glucose 6-phosphate) 0.0028 M, concentration(D-Glucose) 0 to 0.12 M, concentration(D-Glucose 6-phosphate) 0.0015 to 0.02 M, Ki(D-Glucose) 0.093 M
  - forward direction; tissue liver; pH 6.4, 30 °C; Km(D-Glucose 6-phosphate) 0.0049 M, Ki(D-Glucose) 0.121 M, Kd(D-Glucose 6-phosphate) 0.0018 M, concentration(D-Glucose) 0 to 0.12 M, concentration(D-Glucose 6-phosphate) 0.0015 to 0.02 M
  - forward direction; tissue liver; pH 6.4, 30 °C; concentration(D-Glucose) 0 to 0.12 M, Km(D-Glucose 6-phosphate) 0.0063 M, concentration(D-Glucose 6-phosphate) 0.0015 to 0.02 M, Kd(D-Glucose 6-phosphate) 0.0039 M, Ki(D-Glucose) 0.106 M
  - forward direction; tissue liver; pH 6.4, 30 °C; Kd(D-Glucose 6-phosphate) 0.0032 M, Km(D-Glucose 6-phosphate) 0.005 M, concentration(D-Glucose) 0 to 0.12 M, concentration(D-Glucose 6-phosphate) 0.0015 to 0.02 M, Ki(D-Glucose) 0.145 M
  - forward direction; tissue liver; pH 6.4, 30 °C; Ki(D-Glucose) 0.106 M, concentration(D-Glucose) 0 to 0.12 M, Km(D-Glucose 6-phosphate) 0.0064 M, Kd(D-Glucose 6-phosphate) 0.0019 M, concentration(D-Glucose 6-phosphate) 0.0015 to 0.02 M
  - forward direction; tissue kidney; pH 6.4, 30 °C; concentration(D-Glucose 6-phosphate) 0.0015 to 0.02 M, Km(D-Glucose 6-phosphate) 0.0046 M, Ki(D-Glucose) 0.137 M, Kd(D-Glucose 6-phosphate) 0.0025 M, concentration(D-Glucose) 0 to 0.12 M
  - forward direction; tissue kidney; pH 6.4, 30 °C; concentration(D-Glucose 6-phosphate) 0.0015 to 0.02 M, concentration(D-Glucose) 0 to 0.12 M, Ki(D-Glucose) 0.122 M, Kd(D-Glucose 6-phosphate) 0.0033 M, Km(D-Glucose 6-phosphate) 0.0046 M
  - forward direction; tissue kidney; pH 6.4, 30 °C; Ki(D-Glucose) 0.195 M, Kd(D-Glucose 6-phosphate) 0.003 M, Km(D-Glucose 6-phosphate) 0.0054 M, concentration(D-Glucose) 0 to 0.12 M, concentration(D-Glucose 6-phosphate) 0.0015 to 0.02 M
  - forward direction; tissue kidney; pH 6.4, 30 °C; concentration(D-Glucose 6-phosphate) 0.0015 to 0.02 M, Ki(D-Glucose) 0.205 M, Kd(D-Glucose 6-phosphate) 0.0024 M, concentration(D-Glucose) 0 to 0.12 M, Km(D-Glucose 6-phosphate) 0.0046 M
  - forward direction; tissue intestinal mucosa; pH 6.4, 30 °C; Kd(D-Glucose 6-phosphate) 0.0023 M, concentration(D-Glucose 6-phosphate) 0.0015 to 0.02 M, Ki(D-Glucose) 0.145 M, concentration(D-Glucose) 0 to 0.12 M, Km(D-Glucose 6-phosphate) 0.0042 M
  - forward direction; tissue intestinal mucosa; pH 6.4, 30 °C; Kd(D-Glucose 6-phosphate) 0.002 M, Ki(D-Glucose) 0.15 M, Km(D-Glucose 6-phosphate) 0.0056 M, concentration(D-Glucose) 0 to 0.12 M, concentration(D-Glucose 6-phosphate) 0.0015 to 0.02 M
  - forward direction; tissue intestinal mucosa; pH 6.4, 30 °C; Km(D-Glucose 6-phosphate) 0.0058 M, concentration(D-Glucose 6-phosphate) 0.0015 to 0.02 M, Kd(D-Glucose 6-phosphate) 0.001 M, Ki(D-Glucose) 0.155 M, concentration(D-Glucose) 0 to 0.12 M
  - forward direction; pH 6.4, 30 °C; Kd(D-Glucose 6-phosphate) 0.0025 ± 0.0002 M, concentration(D-Glucose 6-phosphate) 0.0015 to 0.02 M, Ki(D-Glucose) 0.137 ± 0.01 M, concentration(D-Glucose) 0 to 0.12 M, Km(D-Glucose 6-phosphate) 0.0051 ± 0.0002 M
Homo sapiens: inositol-phosphate phosphatase (EC 3.1.3.25), IMPA1 (P29218). Source: The contribution of lysine-36 to catalysis by human myo-inositol monophosphatase (PMID 8718889).
  - forward direction; cofactor Mg2+; recombinant; pH 7.5, 37 °C; kcat 1.6 s^-1
  - forward direction; cofactor Mg2+
Homo sapiens: glucose-6-phosphatase (EC 3.1.3.9).
  - forward direction; recombinant; pH 6.5, 37 °C; Vmax 1.812e-06 mol s^-1 g^-1, concentration(D-Glucose 6-phosphate) 0 to 0.01 M, IC50(Vanadate) 0.0014 M, Km(D-Glucose 6-phosphate) 0.00222 M
  - forward direction; rate law Michaelis-Menten; recombinant; pH 6.5, 25 °C; concentration(D-Glucose 6-phosphate) 5e-05 to 0.005 M, concentration(unknown compound) 0.38 mg/ml, Km(D-Glucose 6-phosphate) 0.00045 ± 6.9e-05 M, Vmax 5.333e-07 ± 2.5e-08 mol s^-1 g^-1
  - forward direction; rate law Michaelis-Menten; recombinant; pH 6.5, 25 °C; Vmax 1.283e-06 ± 4.5e-08 mol s^-1 g^-1, concentration(D-Glucose 6-phosphate) 5e-05 to 0.005 M, Km(D-Glucose 6-phosphate) 0.00029 ± 3.5e-05 M, concentration(unknown compound) 0.38 mg/ml
Homo sapiens: glucose-6-phosphatase (EC 3.1.3.9), G6PC1 (P35575). Source: A glucose-6-phosphate hydrolase, widely expressed outside the liver, can explain age-dependent resolution of hypoglycemia in glycogen storage disease type Ia (PMID 13129915).
  - forward direction; inhibited by Vanadate; recombinant; pH 6.5, 30 °C; Vmax 1.111e-05 mol s^-1 g^-1, Km(D-Glucose 6-phosphate) 0.00182 M, concentration(D-Glucose 6-phosphate) 0 to 0.01 M, IC50(Vanadate) 0.0031 M
Homo sapiens: glucose-6-phosphatase (EC 3.1.3.9), G6PC1 (P35575). Source: Enzymatic characterization of the pancreatic islet-specific glucose-6-phosphatase-related protein (IGRP) (PMID 14722102).
  - forward direction; tissue liver; rate law Michaelis-Menten; recombinant; pH 6.5, 25 °C; concentration(D-Glucose 6-phosphate) 5e-05 to 0.015 M, concentration(unknown compound) 0.022 mg/ml, Vmax 4e-05 ± 1.4e-06 mol s^-1 g^-1, Km(D-Glucose 6-phosphate) 0.0025 ± 0.00025 M
Homo sapiens: glucose-6-phosphatase (EC 3.1.3.9), G6PC1 (P35575). Source: A purification of microsomal glucose-6-phosphatase from human tissue (PMID 6291517).
  - forward direction; tissue placenta; rate law Michaelis-Menten; pH 6.5, 37 °C; Km(D-Glucose 6-phosphate) 0.0003 M, concentration(D-Glucose 6-phosphate) 0 to 0.005 M, Vmax 0.0001097 katal g^-1
  - forward direction; tissue liver; rate law Michaelis-Menten; pH 6.5, 37 °C; Km(D-Glucose 6-phosphate) 0.002 M, concentration(D-Glucose 6-phosphate) 0 to 0.005 M, Vmax 4.95e-06 katal g^-1
Homo sapiens: glucose-6-phosphatase (EC 3.1.3.9), G6PC3 (Q9BUM1). Source: Identification and characterisation of a new human glucose-6-phosphatase isoform (PMID 12965222).
  - forward direction; tissue brain; recombinant; pH 5.5, 22 °C; Vmax 2.6e-07 ± 2.667e-08 mol s^-1 g^-1, concentration(D-Glucose 6-phosphate) 0.001 to 0.01 M, Km(D-Glucose 6-phosphate) 0.0041 ± 0.0005 M
  - forward direction; tissue brain; recombinant; pH 5.5, 22 °C; Vmax 6.083e-07 ± 6.5e-08 mol s^-1 g^-1, Km(D-Glucose 6-phosphate) 0.001 ± 6e-05 M, concentration(D-Glucose 6-phosphate) 0.001 to 0.01 M
  - forward direction; tissue brain; recombinant; pH 6.5, 22 °C; concentration(D-Glucose 6-phosphate) 0.001 to 0.01 M, Km(D-Glucose 6-phosphate) 0.0043 ± 0.0004 M, Vmax 3.05e-07 ± 3.833e-08 mol s^-1 g^-1
  - forward direction; tissue brain; recombinant; pH 6.5, 22 °C; concentration(D-Glucose 6-phosphate) 0.001 to 0.01 M, Vmax 5.25e-07 ± 4e-08 mol s^-1 g^-1, Km(D-Glucose 6-phosphate) 0.002 ± 0.0001 M
Lactococcus lactis subsp. lactis: acid phosphatase (EC 3.1.3.2). Source: Intracellular hexose-6-phosphate:phosphohydrolase from Streptococcus lactis: purification, properties, and function (PMID 6311807).
  - forward direction; pH 6, 37 °C; Km(D-Glucose) 0.02 M
Lupinus luteus: acid phosphatase (EC 3.1.3.2). Source: Purification and characterization of acid phosphatase from yellow lupin (Lupinus luteus) seeds (PMID 9300805).
  - forward direction; tissue seed; rate law Michaelis-Menten; recombinant; pH 5.4, 30 °C; Vmax/Km(D-Glucose 6-phosphate) 17.65 katal M^-1 g^-1, Vmax 0.01588 ± 0.00065 katal g^-1, Km(D-Glucose 6-phosphate) 0.0009 ± 0.00012 M
Rattus norvegicus: glucose-6-phosphatase (EC 3.1.3.9).
  - forward direction; rate law Michaelis-Menten; pH 6.8, 30 °C; Vmax 5e-07 ± 1e-07 mol s^-1 g^-1, concentration(D-Glucose 6-phosphate) 0.002 to 0.08 M, Km(D-Glucose 6-phosphate) 0.0277 ± 0.0069 M
Rattus norvegicus: glucose-6-phosphatase (EC 3.1.3.9). Source: Measurement and modeling of glucose-6-phosphatase in pancreatic islets (PMID 9142893).
  - forward direction; tissue liver; pH 6.8, 37 °C; specific enz. activity 2.167e-08 ± 8.333e-09 mol s^-1 g^-1, Km(D-Glucose 6-phosphate) 0.0027 ± 0.0007 M, specific enz. activity 7.833e-08 ± 2e-08 mol s^-1 g^-1, concentration(D-Glucose 6-phosphate) 0 to 0.02 M
  - forward direction; tissue pancreatic islet; pH 6.8, 37 °C; Km(D-Glucose 6-phosphate) 0.0195 ± 0.0021 M, concentration(D-Glucose 6-phosphate) 0 to 0.02 M, Vmax 3.333e-08 ± 2.5e-09 katal g^-1
Rattus norvegicus: glucose-6-phosphatase (EC 3.1.3.9), G6pc1 (P43428). Source: Identification and characterisation of a new human glucose-6-phosphatase isoform (PMID 12965222).
  - forward direction; tissue liver; pH 5.5, 22 °C; Km(D-Glucose 6-phosphate) 0.0051 ± 0.0007 M, concentration(D-Glucose 6-phosphate) 0.001 to 0.01 M, Vmax 4.733e-06 ± 3.167e-07 mol s^-1 g^-1
  - forward direction; tissue liver; pH 5.5, 22 °C; Vmax 8.25e-06 ± 2.5e-07 mol s^-1 g^-1, Km(D-Glucose 6-phosphate) 0.0005 ± 4e-05 M, concentration(D-Glucose 6-phosphate) 0.001 to 0.01 M
  - forward direction; tissue liver; pH 6.5, 22 °C; concentration(D-Glucose 6-phosphate) 0.001 to 0.01 M, Vmax 4.9e-06 ± 2.5e-07 mol s^-1 g^-1, Km(D-Glucose 6-phosphate) 0.0013 ± 0.0001 M
  - forward direction; tissue liver; pH 6.5, 22 °C; Km(D-Glucose 6-phosphate) 0.0003 ± 1e-05 M, Vmax 9.083e-06 ± 6.333e-08 mol s^-1 g^-1, concentration(D-Glucose 6-phosphate) 0.001 to 0.01 M
Rattus norvegicus: glucose-6-phosphatase (EC 3.1.3.9), G6pc1 (P43428). Source: Astrocytic glucose-6-phosphatase and the permeability of brain microsomes to glucose 6-phosphate (PMID 8395816).
  - forward direction; tissue astrocyte; rate law Michaelis-Menten; pH 6.8, 30 °C; concentration(D-Glucose 6-phosphate) 0.002 to 0.08 M, Km(D-Glucose 6-phosphate) 0.0154 ± 0.0048 M, Vmax 4.5e-07 ± 1e-07 mol s^-1 g^-1

Reaction: H2O + D-Glucose 6-phosphate <-> Phosphate + D-Glucose (SABIO-RK)